NVL
Organism: Homo sapiens
Identifier: O15381
Protein name: Nuclear valosin-containing protein-like

Regulation collected from pathway and interaction resources:
FOXP3 (Forkhead box protein P3) regulates transcription of NVL [HTRIdb; PMID 20554955]
Binding partners, no direction known: CRMP1 [HPRD, SPIKE; PMID 16169070]; MTREX [ELM, HINT; PMID 31358741]

Intercellular roles and location: intracellular